Caption: The Notch signaling pathway. The pathway starts with Notch/Jagged1 interaction, causing the Adam10 metalloprotease activation. This last cleaves Notch allowing the Notch-Jagged1 complex to be endocytosed by the ligand-expressing cell. Subsequently, the γ-secretase enzyme cleaves the remaining part of Notch releasing its intracellular domain that moves to the nucleus, where it regulates gene expression. NICD, intracellular domain of the Notch protein.
Paper: Neuroradiological findings in Alagille syndrome. Alessandra D'Amico, et al. Br J Radiol. 2022 Jan 1;95(1129):20201241. PMC8722249, F1
Pathway figure: Neuroradiological findings in Alagille syndrome
